A logical model

ctive inputs are exactly {ERG, JUN, GLI, p38, SHH}; level 1 if active inputs are exactly {ERG, JUN, GLI, p38, SHH, mTORC1}; level 1 if active inputs are exactly {ERG, JUN, GLI, p38, SHH, AR_ERG}; level 1 if active inputs are exactly {ERG, JUN, GLI, p38, SHH, AR_ERG, mTORC1}; level 1 if active inputs are exactly {ERG, JUN, GLI, p38, SHH, TCF}; level 1 if active inputs are exactly {ERG, JUN, GLI, p38, SHH, TCF, mTORC1}; level 1 if active inputs are exactly {ERG, JUN, GLI, p38, SHH, TCF, AR_ERG}; level 1 if active inputs are exactly {ERG, JUN, GLI, p38, SHH, TCF, AR_ERG, mTORC1}; level 1 if active inputs are exactly {ERG, JUN, GLI, NF_kB, p38}; level 1 if active inputs are exactly {ERG, JUN, GLI, NF_kB, p38, mTORC1}; level 1 if active inputs are exactly {ERG, JUN, GLI, NF_kB, p38, AR_ERG}; level 1 if active inputs are exactly {ERG, JUN, GLI, NF_kB, p38, AR_ERG, mTORC1}; level 1 if active inputs are exactly {ERG, JUN, GLI, NF_kB, p38, TCF}; level 1 if active inputs are exactly {ERG, JUN, GLI, NF_kB, p38, TCF, mTORC1}; level 1 if active inputs are exactly {ERG, JUN, GLI, NF_kB, p38, TCF, AR_ERG}; level 1 if active inputs are exactly {ERG, JUN, GLI, NF_kB, p38, TCF, AR_ERG, mTORC1}; level 1 if active inputs are exactly {ERG, JUN, GLI, NF_kB, p38, SHH}; level 1 if active inputs are exactly {ERG, JUN, GLI, NF_kB, p38, SHH, mTORC1}; level 1 if active inputs are exactly {ERG, JUN, GLI, NF_kB, p38, SHH, AR_ERG}; level 1 if active inputs are exactly {ERG, JUN, GLI, NF_kB, p38, SHH, AR_ERG, mTORC1}; level 1 if active inputs are exactly {ERG, JUN, GLI, NF_kB, p38, SHH, TCF}; level 1 if active inputs are exactly {ERG, JUN, GLI, NF_kB, p38, SHH, TCF, mTORC1}; level 1 if active inputs are exactly {ERG, JUN, GLI, NF_kB, p38, SHH, TCF, AR_ERG}; level 1 if active inputs are exactly {ERG, JUN, GLI, NF_kB, p38, SHH, TCF, AR_ERG, mTORC1}; level 1 if active inputs are exactly {ERG, FOS, p38}; level 1 if active inputs are exactly {ERG, FOS, p38, mTORC1}; level 1 if active inputs are exactly {ERG, FOS, p38, AR_ERG}; level 1 if active inputs are exactly {ERG, FOS, p38, AR_ERG, mTORC1}; level 1 if active inputs are exactly {ERG, FOS, p38, TCF}; level 1 if active inputs are exactly {ERG, FOS, p38, TCF, mTORC1}; level 1 if active inputs are exactly {ERG, FOS, p38, TCF, AR_ERG}; level 1 if active inputs are exactly {ERG, FOS, p38, TCF, AR_ERG, mTORC1}; level 1 if active inputs are exactly {ERG, FOS, p38, SHH}; level 1 if active inputs are exactly {ERG, FOS, p38, SHH, mTORC1}; level 1 if active inputs are exactly {ERG, FOS, p38, SHH, AR_ERG}; level 1 if active inputs are exactly {ERG, FOS, p38, SHH, AR_ERG, mTORC1}; level 1 if active inputs are exactly {ERG, FOS, p38, SHH, TCF}; level 1 if active inputs are exactly {ERG, FOS, p38, SHH, TCF, mTORC1}; level 1 if active inputs are exactly {ERG, FOS, p38, SHH, TCF, AR_ERG}; level 1 if active inputs are exactly {ERG, FOS, p38, SHH, TCF, AR_ERG, mTORC1}; level 1 if active inputs are exactly {ERG, FOS, NF_kB, p38}; level 1 if active inputs are exactly {ERG, FOS, NF_kB, p38, mTORC1}; level 1 if active inputs are exactly {ERG, FOS, NF_kB, p38, AR_ERG}; level 1 if active inputs are exactly {ERG, FOS, NF_kB, p38, AR_ERG, mTORC1}; level 1 if active inputs are exactly {ERG, FOS, NF_kB, p38, TCF}; level 1 if active inputs are exactly {ERG, FOS, NF_kB, p38, TCF, mTORC1}; level 1 if active inputs are exactly {ERG, FOS, NF_kB, p38, TCF, AR_ERG}; level 1 if active inputs are exactly {ERG, FOS, NF_kB, p38, TCF, AR_ERG, mTORC1}; level 1 if active inputs are exactly {ERG, FOS, NF_kB, p38, SHH}; level 1 if active inputs are exactly {ERG, FOS, NF_kB, p38, SHH, mTORC1}; level 1 if active inputs are exactly {ERG, FOS, NF_kB, p38, SHH, AR_ERG}; level 1 if active inputs are exactly {ERG, FOS, NF_kB, p38, SHH, AR_ERG, mTORC1}; level 1 if active inputs are exactly {ERG, FOS, NF_kB, p38, SHH, TCF}; level 1 if active inputs are exactly {ERG, FOS, NF_kB, p38, SHH, TCF, mTORC1}; level 1 if active inputs are exactly {ERG, FOS, NF_kB, p38, SHH, TCF, AR_ERG}; level 1 if active inputs are exactly {ERG, FOS, NF_kB, p38, SHH, TCF, AR_ERG, mTORC1}; level 1 if active inputs are exactly {ERG, FOS, GLI, p38}; level 1 if active inputs are exactly {ERG, FOS, GLI, p38, mTORC1}; level 1 if active inputs are exactly {ERG, FOS, GLI, p38, AR_ERG}; level 1 if active inputs are exactly {ERG, FOS, GLI, p38, AR_ERG, mTORC1}; level 1 if active inputs are exactly {ERG, FOS, GLI, p38, TCF}; level 1 if active inputs are exactly {ERG, FOS, GLI, p38, TCF, mTORC1}; level 1 if active inputs are exactly {ERG, FOS, GLI, p38, TCF, AR_ERG}; level 1 if active inputs are exactly {ERG, FOS, GLI, p38, TCF, AR_ERG, mTORC1}; level 1 if active inputs are exactly {ERG, FOS, GLI, p38, SHH}; level 1 if active inputs are exactly {ERG, FOS, GLI, p38, SHH, mTORC1}; level 1 if active inputs are exactly {ERG, FOS, GLI, p38, SHH, AR_ERG}; level 1 if active inputs are exactly {ERG, FOS, GLI, p38, SHH, AR_ERG, mTORC1}; level 1 if active inputs are exactly {ERG, FOS, GLI, p38, SHH, TCF}; level 1 if active inputs are exactly {ERG, FOS, GLI, p38, SHH, TCF, mTORC1}; level 1 if active inputs are exactly {ERG, FOS, GLI, p38, SHH, TCF, AR_ERG}; level 1 if active inputs are exactly {ERG, FOS, GLI, p38, SHH, TCF, AR_ERG, mTORC1}; level 1 if active inputs are exactly {ERG, FOS, GLI, NF_kB, p38}; level 1 if active inputs are exactly {ERG, FOS, GLI, NF_kB, p38, mTORC1}; level 1 if active inputs are exactly {ERG, FOS, GLI, NF_kB, p38, AR_ERG}; level 1 if active inputs are exactly {ERG, FOS, GLI, NF_kB, p38, AR_ERG, mTORC1}; level 1 if active inputs are exactly {ERG, FOS, GLI, NF_kB, p38, TCF}; level 1 if active inputs are exactly {ERG, FOS, GLI, NF_kB, p38, TCF, mTORC1}; level 1 if active inputs are exactly {ERG, FOS, GLI, NF_kB, p38, TCF, AR_ERG}; level 1 if active inputs are exactly {ERG, FOS, GLI, NF_kB, p38, TCF, AR_ERG, mTORC1}; level 1 if active inputs are exactly {ERG, FOS, GLI, NF_kB, p38, SHH}; level 1 if active inputs are exactly {ERG, FOS, GLI, NF_kB, p38, SHH, mTORC1}; level 1 if active inputs are exactly {ERG, FOS, GLI, NF_kB, p38, SHH, AR_ERG}; level 1 if active inputs are exactly {ERG, FOS, GLI, NF_kB, p38, SHH, AR_ERG, mTORC1}; level 1 if active inputs are exactly {ERG, FOS, GLI, NF_kB, p38, SHH, TCF}; level 1 if active inputs are exactly {ERG, FOS, GLI, NF_kB, p38, SHH, TCF, mTORC1}; level 1 if active inputs are exactly {ERG, FOS, GLI, NF_kB, p38, SHH, TCF, AR_ERG}; level 1 if active inputs are exactly {ERG, FOS, GLI, NF_kB, p38, SHH, TCF, AR_ERG, mTORC1}; level 1 if active inputs are exactly {ERG, FOS, JUN, p38}; level 1 if active inputs are exactly {ERG, FOS, JUN, p38, mTORC1}; level 1 if active inputs are exactly {ERG, FOS, JUN, p38, AR_ERG}; level 1 if active inputs are exactly {ERG, FOS, JUN, p38, AR_ERG, mTORC1}; level 1 if active inputs are exactly {ERG, FOS, JUN, p38, TCF}; level 1 if active inputs are exactly {ERG, FOS, JUN, p38, TCF, mTORC1}; level 1 if active inputs are exactly {ERG, FOS, JUN, p38, TCF, AR_ERG}; level 1 if active inputs are exactly {ERG, FOS, JUN, p38, TCF, AR_ERG, mTORC1}; level 1 if active inputs are exactly {ERG, FOS, JUN, p38, SHH}; level 1 if active inputs are exactly {ERG, FOS, JUN, p38, SHH, mTORC1}; level 1 if active inputs are exactly {ERG, FOS, JUN, p38, SHH, AR_ERG}; level 1 if active inputs are exactly {ERG, FOS, JUN, p38, SHH, AR_ERG, mTORC1}; level 1 if active inputs are exactly {ERG, FOS, JUN, p38, SHH, TCF}; level 1 if active inputs are exactly {ERG, FOS, JUN, p38, SHH, TCF, mTORC1}; level 1 if active inputs are exactly {ERG, FOS, JUN, p38, SHH, TCF, AR_ERG}; level 1 if active inputs are exactly {ERG, FOS, JUN, p38, SHH, TCF, AR_ERG, mTORC1}; level 1 if active inputs are exactly {ERG, FOS, JUN, NF_kB, p38}; level 1 if active inputs are exactly {ERG, FOS, JUN, NF_kB, p38, mTORC1}; level 1 if active inputs are exactly {ERG, FOS, JUN, NF_kB, p38, AR_ERG}; level 1 if active inputs are exactly {ERG, FOS, JUN, NF_kB, p38, AR_ERG, mTORC1}; level 1 if active inputs are exactly {ERG, FOS, JUN, NF_kB, p38, TCF}; level 1 if active inputs are exactly {ERG, FOS, JUN, NF_kB, p38, TCF, mTORC1}; level 1 if active inputs are exactly {ERG, FOS, JUN, NF_kB, p38, TCF, AR_ERG}; level 1 if active inputs are exactly {ERG, FOS, JUN, NF_kB, p38, TCF, AR_ERG, mTORC1}; level 1 if active inputs are exactly {ERG, FOS, JUN, NF_kB, p38, SHH}; level 1 if active inputs are exactly {ERG, FOS, JUN, NF_kB, p38, SHH, mTORC1}; level 1 if active inputs are exactly {ERG, FOS, JUN, NF_kB, p38, SHH, AR_ERG}; level 1 if active inputs are exactly {ERG, FOS, JUN, NF_kB, p38, SHH, AR_ERG, mTORC1}; level 1 if active inputs are exactly {ERG, FOS, JUN, NF_kB, p38, SHH, TCF}; level 1 if active inputs are exactly {ERG, FOS, JUN, NF_kB, p38, SHH, TCF, mTORC1}; level 1 if active inputs are exactly {ERG, FOS, JUN, NF_kB, p38, SHH, TCF, AR_ERG}; level 1 if active inputs are exactly {ERG, FOS, JUN, NF_kB, p38, SHH, TCF, AR_ERG, mTORC1}; level 1 if active inputs are exactly {ERG, FOS, JUN, GLI, p38}; level 1 if active inputs are exactly {ERG, FOS, JUN, GLI, p38, mTORC1}; level 1 if active inputs are exactly {ERG, FOS, JUN, GLI, p38, AR_ERG}; level 1 if active inputs are exactly {ERG, FOS, JUN, GLI, p38, AR_ERG, mTORC1}; level 1 if active inputs are exactly {ERG, FOS, JUN, GLI, p38, TCF}; level 1 if active inputs are exactly {ERG, FOS, JUN, GLI, p38, TCF, mTORC1}; level 1 if active inputs are exactly {ERG, FOS, JUN, GLI, p38, TCF, AR_ERG}; level 1 if active inputs are exactly {ERG, FOS, JUN, GLI, p38, TCF, AR_ERG, mTORC1}; level 1 if active inputs are exactly {ERG, FOS, JUN, GLI, p38, SHH}; level 1 if active inputs are exactly {ERG, FOS, JUN, GLI, p38, SHH, mTORC1}; level 1 if active inputs are exactly {ERG, FOS, JUN, GLI, p38, SHH, AR_ERG}; level 1 if active inputs are exactly {ERG, FOS, JUN, GLI, p38, SHH, AR_ERG, mTORC1}; level 1 if active inputs are exactly {ERG, FOS, JUN, GLI, p38, SHH, TCF}; level 1 if active inputs are exactly {ERG, FOS, JUN, GLI, p38, SHH, TCF, mTORC1}; level 1 if active inputs are exactly {ERG, FOS, JUN, GLI, p38, SHH, TCF, AR_ERG}; level 1 if active inputs are exactly {ERG, FOS, JUN, GLI, p38, SHH, TCF, AR_ERG, mTORC1}; level 1 if active inputs are exactly {ERG, FOS, JUN, GLI, NF_kB, p38}; level 1 if active inputs are exactly {ERG, FOS, JUN, GLI, NF_kB, p38, mTORC1}; level 1 if active inputs are exactly {ERG, FOS, JUN, GLI, NF_kB, p38, AR_ERG}; level 1 if active inputs are exactly {ERG, FOS, JUN, GLI, NF_kB, p38, AR_ERG, mTORC1}; level 1 if active inputs are exactly {ERG, FOS, JUN, GLI, NF_kB, p38, TCF}; level 1 if active inputs are exactly {ERG, FOS, JUN, GLI, NF_kB, p38, TCF, mTORC1}; level 1 if active inputs are exactly {ERG, FOS, JUN, GLI, NF_kB, p38, TCF, AR_ERG}; level 1 if active inputs are exactly {ERG, FOS, JUN, GLI, NF_kB, p38, TCF, AR_ERG, mTORC1}; level 1 if active inputs are exactly {ERG, FOS, JUN, GLI, NF_kB, p38, SHH}; level 1 if active inputs are exactly {ERG, FOS, JUN, GLI, NF_kB, p38, SHH, mTORC1}; level 1 if active inputs are exactly {ERG, FOS, JUN, GLI, NF_kB, p38, SHH, AR_ERG}; level 1 if active inputs are exactly {ERG, FOS, JUN, GLI, NF_kB, p38, SHH, AR_ERG, mTORC1}; level 1 if active inputs are exactly {ERG, FOS, JUN, GLI, NF_kB, p38, SHH, TCF}; level 1 if active inputs are exactly {ERG, FOS, JUN, GLI, NF_kB, p38, SHH, TCF, mTORC1}; level 1 if active inputs are exactly {ERG, FOS, JUN, GLI, NF_kB, p38, SHH, TCF, AR_ERG}; level 1 if active inputs are exactly {ERG, FOS, JUN, GLI, NF_kB, p38, SHH, TCF, AR_ERG, mTORC1}; level 1 if active inputs are exactly {ERG, ERK, p38}; level 1 if active inputs are exactly {ERG, ERK, p38, mTORC1}; level 1 if active inputs are exactly {ERG, ERK, p38, AR_ERG}; level 1 if active inputs are exactly {ERG, ERK, p38, AR_ERG, mTORC1}; level 1 if active inputs are exactly {ERG, ERK, p38, TCF}; level 1 if active inputs are exactly {ERG, ERK, p38, TCF, mTORC1}; level 1 if active inputs are exactly {ERG, ERK, p38, TCF, AR_ERG}; level 1 if active inputs are exactly {ERG, ERK, p38, TCF, AR_ERG, mTORC1}; level 1 if active inputs are exactly {ERG, ERK, p38, SHH}; level 1 if active inputs are exactly {ERG, ERK, p38, SHH, mTORC1}; level 1 if active inputs are exactly {ERG, ERK, p38, SHH, AR_ERG}; level 1 if active inputs are exactly {ERG, ERK, p38, SHH, AR_ERG, mTORC1}; level 1 if active inputs are exactly {ERG, ERK, p38, SHH, TCF}; level 1 if active inputs are exactly {ERG, ERK, p38, SHH, TCF, mTORC1}; level 1 if active inputs are exactly {ERG, ERK, p38, SHH, TCF, AR_ERG}; level 1 if active inputs are exactly {ERG, ERK, p38, SHH, TCF, AR_ERG, mTORC1}; level 1 if active inputs are exactly {ERG, ERK, NF_kB, p38}; level 1 if active inputs are exactly {ERG, ERK, NF_kB, p38, mTORC1}; level 1 if active inputs are exactly {ERG, ERK, NF_kB, p38, AR_ERG}; level 1 if active inputs are exactly {ERG, ERK, NF_kB, p38, AR_ERG, mTORC1}; level 1 if active inputs are exactly {ERG, ERK, NF_kB, p38, TCF}; level 1 if active inputs are exactly {ERG, ERK, NF_kB, p38, TCF, mTORC1}; level 1 if active inputs are exactly {ERG, ERK, NF_kB, p38, TCF, AR_ERG}; level 1 if active inputs are exactly {ERG, ERK, NF_kB, p38, TCF, AR_ERG, mTORC1}; level 1 if active inputs are exactly {ERG, ERK, NF_kB, p38, SHH}; level 1 if active inputs are exactly {ERG, ERK, NF_kB, p38, SHH, mTORC1}; level 1 if active inputs are exactly {ERG, ERK, NF_kB, p38, SHH, AR_ERG}; level 1 if active inputs are exactly {ERG, ERK, NF_kB, p38, SHH, AR_ERG, mTORC1}; level 1 if active inputs are exactly {ERG, ERK, NF_kB, p38, SHH, TCF}; level 1 if active inputs are exactly {ERG, ERK, NF_kB, p38, SHH, TCF, mTORC1}; level 1 if active inputs are exactly {ERG, ERK, NF_kB, p38, SHH, TCF, AR_ERG}; level 1 if active inputs are exactly {ERG, ERK, NF_kB, p38, SHH, TCF, AR_ERG, mTORC1}; level 1 if active inputs are exactly {ERG, ERK, GLI, p38}; level 1 if active inputs are exactly {ERG, ERK, GLI, p38, mTORC1}; level 1 if active inputs are exactly {ERG, ERK, GLI, p38, AR_ERG}; level 1 if active inputs are exactly {ERG, ERK, GLI, p38, AR_ERG, mTORC1}; level 1 if active inputs are exactly {ERG, ERK, GLI, p38, TCF}; level 1 if active inputs are exactly {ERG, ERK, GLI, p38, TCF, mTORC1}; level 1 if active inputs are exactly {ERG, ERK, GLI, p38, TCF, AR_ERG}; level 1 if active inputs are exactly {ERG, ERK, GLI, p38, TCF, AR_ERG, mTORC1}; level 1 if active inputs are exactly {ERG, ERK, GLI, p38, SHH}; level 1 if active inputs are exactly {ERG, ERK, GLI, p38, SHH, mTORC1}; level 1 if active inputs are exactly {ERG, ERK, GLI, p38, SHH, AR_ERG}; level 1 if active inputs are exactly {ERG, ERK, GLI, p38, SHH, AR_ERG, mTORC1}; level 1 if active inputs are exactly {ERG, ERK, GLI, p38, SHH, TCF}; level 1 if active inputs are exactly {ERG, ERK, GLI, p38, SHH, TCF, mTORC1}; level 1 if active inputs are exactly {ERG, ERK, GLI, p38, SHH, TCF, AR_ERG}; level 1 if active inputs are exactly {ERG, ERK, GLI, p38, SHH, TCF, AR_ERG, mTORC1}; level 1 if active inputs are exactly {ERG, ERK, GLI, NF_kB, p38}; level 1 if active inputs are exactly {ERG, ERK, GLI, NF_kB, p38, mTORC1}; level 1 if active inputs are exactly {ERG, ERK, GLI, NF_kB, p38, AR_ERG}; level 1 if active inputs are exactly {ERG, ERK, GLI, NF_kB, p38, AR_ERG, mTORC1}; level 1 if active inputs are exactly {ERG, ERK, GLI, NF_kB, p38, TCF}; level 1 if active inputs are exactly {ERG, ERK, GLI, NF_kB, p38, TCF, mTORC1}; level 1 if active inputs are exactly {ERG, ERK, GLI, NF_kB, p38, TCF, AR_ERG}; level 1 if active inputs are exactly {ERG, ERK, GLI, NF_kB, p38, TCF, AR_ERG, mTORC1}; level 1 if active inputs are exactly {ERG, ERK, GLI, NF_kB, p38, SHH}; level 1 if active inputs are exactly {ERG, ERK, GLI, NF_kB, p38, SHH, mTORC1}; level 1 if active inputs are exactly {ERG, ERK, GLI, NF_kB, p38, SHH, AR_ERG}; level 1 if active inputs are exactly {ERG, ERK, GLI, NF_kB, p38, SHH, AR_ERG, mTORC1}; level 1 if active inputs are exactly {ERG, ERK, GLI, NF_kB, p38, SHH, TCF}; level 1 if active inputs are exactly {ERG, ERK, GLI, NF_kB, p38, SHH, TCF, mTORC1}; level 1 if active inputs are exactly {ERG, ERK, GLI, NF_kB, p38, SHH, TCF, AR_ERG}; level 1 if active inputs are exactly {ERG, ERK, GLI, NF_kB, p38, SHH, TCF, AR_ERG, mTORC1}; level 1 if active inputs are exactly {ERG, ERK, JUN, p38}; level 1 if active inputs are exactly {ERG, ERK, JUN, p38, mTORC1}; level 1 if active inputs are exactly {ERG, ERK, JUN, p38, AR_ERG}; level 1 if active inputs are exactly {ERG, ERK, JUN, p38, AR_ERG, mTORC1}; level 1 if active inputs are exactly {ERG, ERK, JUN, p38, TCF}; level 1 if active inputs are exactly {ERG, ERK, JUN, p38, TCF, mTORC1}; level 1 if active inputs are exactly {ERG, ERK, JUN, p38, TCF, AR_ERG}; level 1 if active inputs are exactly {ERG, ERK, JUN, p38, TCF, AR_ERG, mTORC1}; level 1 if active inputs are exactly {ERG, ERK, JUN, p38, SHH}; level 1 if active inputs are exactly {ERG, ERK, JUN, p38, SHH, mTORC1}; level 1 if active inputs are exactly {ERG, ERK, JUN, p38, SHH, AR_ERG}; level 1 if active inputs are exactly {ERG, ERK, JUN, p38, SHH, AR_ERG, mTORC1}; level 1 if active inputs are exactly {ERG, ERK, JUN, p38, SHH, TCF}; level 1 if active inputs are exactly {ERG, ERK, JUN, p38, SHH, TCF, mTORC1}; level 1 if active inputs are exactly {ERG, ERK, JUN, p38, SHH, TCF, AR_ERG}; level 1 if active inputs are exactly {ERG, ERK, JUN, p38, SHH, TCF, AR_ERG, mTORC1}; level 1 if active inputs are exactly {ERG, ERK, JUN, NF_kB, p38}; level 1 if active inputs are exactly {ERG, ERK, JUN, NF_kB, p38, mTORC1}; level 1 if active inputs are exactly {ERG, ERK, JUN, NF_kB, p38, AR_ERG}; level 1 if active inputs are exactly {ERG, ERK, JUN, NF_kB, p38, AR_ERG, mTORC1}; level 1 if active inputs are exactly {ERG, ERK, JUN, NF_kB, p38, TCF}; level 1 if active inputs are exactly {ERG, ERK, JUN, NF_kB, p38, TCF, mTORC1}; level 1 if active inputs are exactly {ERG, ERK, JUN, NF_kB, p38, TCF, AR_ERG}; level 1 if active inputs are exactly {ERG, ERK, JUN, NF_kB, p38, TCF, AR_ERG, mTORC1}; level 1 if active inputs are exactly {ERG, ERK, JUN, NF_kB, p38, SHH}; level 1 if active inputs are exactly {ERG, ERK, JUN, NF_kB, p38, SHH, mTORC1}; level 1 if active inputs are exactly {ERG, ERK, JUN, NF_kB, p38, SHH, AR_ERG}; level 1 if active inputs are exactly {ERG, ERK, JUN, NF_kB, p38, SHH, AR_ERG, mTORC1}; level 1 if active inputs are exactly {ERG, ERK, JUN, NF_kB, p38, SHH, TCF}; level 1 if active inputs are exactly {ERG, ERK, JUN, NF_kB, p38, SHH, TCF, mTORC1}; level 1 if active inputs are exactly {ERG, ERK, JUN, NF_kB, p38, SHH, TCF, AR_ERG}; level 1 if active inputs are exactly {ERG, ERK, JUN, NF_kB, p38, SHH, TCF, AR_ERG, mTORC1}; level 1 if active inputs are exactly {ERG, ERK, JUN, GLI, p38}; level 1 if active inputs are exactly {ERG, ERK, JUN, GLI, p38, mTORC1}; level 1 if active inputs are exactly {ERG, ERK, JUN, GLI, p38, AR_ERG}; level 1 if active inputs are exactly {ERG, ERK, JUN, GLI, p38, AR_ERG, mTORC1}; level 1 if active inputs are exactly {ERG, ERK, JUN, GLI, p38, TCF}; level 1 if active inputs are exactly {ERG, ERK, JUN, GLI, p38, TCF, mTORC1}; level 1 if active inputs are exactly {ERG, ERK, JUN, GLI, p38, TCF, AR_ERG}; level 1 if active inputs are exactly {ERG, ERK, JUN, GLI, p38, TCF, AR_ERG, mTORC1}; level 1 if active inputs are exactly {ERG, ERK, JUN, GLI, p38, SHH}; level 1 if active inputs are exactly {ERG, ERK, JUN, GLI, p38, SHH, mTORC1}; level 1 if active inputs are exactly {ERG, ERK, JUN, GLI, p38, SHH, AR_ERG}; level 1 if active inputs are exactly {ERG, ERK, JUN, GLI, p38, SHH, AR_ERG, mTORC1}; level 1 if active inputs are exactly {ERG, ERK, JUN, GLI, p38, SHH, TCF}; level 1 if active inputs are exactly {ERG, ERK, JUN, GLI, p38, SHH, TCF, mTORC1}; level 1 if active inputs are exactly {ERG, ERK, JUN, GLI, p38, SHH, TCF, AR_ERG}; level 1 if active inputs are exactly {ERG, ERK, JUN, GLI, p38, SHH, TCF, AR_ERG, mTORC1}; level 1 if active inputs are exactly {ERG, ERK, JUN, GLI, NF_kB, p38}; level 1 if active inputs are exactly {ERG, ERK, JUN, GLI, NF_kB, p38, mTORC1}; level 1 if active 

This is defaultID (GINsim logical model, repository sybila/biodivine-boolean-models). (part 7 of 16)